Reaction: NADP(+) (MNXM5) + (-)-cis-carveol (MNXM6487) = NADPH (MNXM738702) + Phellandral (MNXM74856)
Not balanced or not checked.
Compounds:
- NADP(+) (MNXM5; chebi:58349), C21H25N7O17P3, charge -3, SMILES NC(=O)C1=CC=C[N+]([C@@H]2O[C@H](COP(=O)([O-])OP(=O)([O-])OC[C@H]3O[C@@H](N4C=NC5=C4N=CN=C5N)[C@H](OP(=O)([O-])[O-])[C@@H]3O)[C@@H](O)[C@H]2O)=C1
- (-)-cis-carveol (MNXM6487; chebi:227), C10H16O, charge 0, SMILES C=C(C)[C@@H]1CC=C(C)[C@H](O)C1
- NADPH (MNXM738702; chebi:57783), C21H26N7O17P3, charge -4, SMILES NC(=O)C1=CN([C@@H]2O[C@H](COP(=O)([O-])OP(=O)([O-])OC[C@H]3O[C@@H](N4C=NC5=C4N=CN=C5N)[C@H](OP(=O)([O-])[O-])[C@@H]3O)[C@@H](O)[C@H]2O)C=CC1
- Phellandral (MNXM74856; chebi:167401), C10H16O, charge 0, SMILES CC(C)C1CC=C(C=O)CC1

The same reaction in each source database:
- ModelSEED: NADP + H+ + (4R,6R)-cis-Carveol = NADPH + 4-isopropylcyclohexenecarbaldehyde

Names: alcohol dehydrogenase [NAD(P)+]; ALCOHOL-DEHYDROGENASE-NADP+-RXN.c.metaexp.CPD-10050_CPD-12467_NADP_NADPH; alcohol dehydrogenase [NAD(P)]; alcohol:NAD(P)+ oxidoreductase; aldehyde reductase (NADPH/NADH); retinal reductase; alcohol dehydrogenase [NAD(P)(+)]
EC numbers: 1.1.1.71 (alcohol dehydrogenase [NAD(P)(+)])
Source identifiers: ModelSEED rxn35832
MetaNetX MNXR181168
